Organism: Homo sapiens
Source: TRRUST v2
Content: regulatory links found by sentence-based text mining and checked by hand

Targets, direction not stated (3):
- RB1 (RB transcriptional corepressor 1): PMID 12734418
- TP53 (tumor protein p53): PMID 12734418
- MYC (MYC proto-oncogene, bHLH transcription factor): PMID 12734418

Transcription factor: BDP1 (BDP1 general transcription factor IIIB subunit)
